MNXR109623: R05482

Reaction: nitrite + hydroquinone + 6 e(-) = 4-aminophenol + 3 H2O
Not balanced or not checked.
Compounds:
- nitrite (MNXM107; chebi:16301), NO2, charge -1, SMILES O=N[O-]
- hydroquinone (MNXM376; chebi:17594), C6H6O2, charge 0, SMILES OC1=CC=C(O)C=C1
- e(-) (MNXM861; chebi:10545)
- 4-aminophenol (MNXM1712; chebi:17602), C6H7NO, charge 0, SMILES NC1=CC=C(O)C=C1
- H2O (WATER; mnx:WATER), H2O, charge 0, SMILES [H]O[H]

The same reaction in each source database:
- KEGG R05482: Hydroquinone + Nitrite + 7 H+ + 6 e- <=> 4-Hydroxyaniline + 3 H2O
- ModelSEED rxn06920 (R05482): 6 H+ + Nitrite + Quinol + 6 e- = 3 H2O + p-Aminophenol
